Schematic drawing of the effect of CD200/CD200R pathway promoting spontaneous functional recovery via inhibiting inflammatory response and enhancing synaptic plasticity after ischemic stroke
The CD200/CD200R signaling pathway contributes to spontaneous functional recovery by enhancing synaptic plasticity after stroke. Hao Sun, et al. J Neuroinflammation. 2020;17:171. PMC7260848, Fig. 9

Automatic matches of the figure's words to Homo sapiens gene names (unchecked): CD200, CD200R1, MAPK8, MAPK9, MAPK10, TNF, IL1B, IL6
